Reaction catalysed:
- taxa-4(20),11-dien-5alpha-yl acetate + reduced [NADPH--hemoprotein reductase] + O2 = 10beta-hydroxytaxa-4(20),11-dien-5alpha-yl acetate + oxidized [NADPH--hemoprotein reductase] + H2O + H(+)
Rhea reactions: taxa-4(20),11-dien-5alpha-yl acetate + reduced [NADPH--hemoprotein reductase] + O2 = 10beta-hydroxytaxa-4(20),11-dien-5alpha-yl acetate + oxidized [NADPH--hemoprotein reductase] + H2O + H(+) (RHEA:15241)
Cofactors recorded on its proteins: heme (2)
Pathways recorded on its proteins:
- Alkaloid biosynthesis; taxol biosynthesis; 10-deacetyl-2-debenzoylbaccatin III from taxa-4(20),11-dien-5alpha-ol (2)

Swiss-Prot proteins (2 in 2 organisms):
- Taxus chinensis (Chinese yew) (Taxus wallichiana var. chinensis): T10bOH (A0AA38F8X5)
- Taxus cuspidata (Japanese yew): T10bH (Q9AXM6)

This is EC 1.14.14.105, taxane 10beta-hydroxylase.
Other names: 5-alpha-taxadienol-10-beta-hydroxylase; CYP725A1
Class: Oxidoreductases (EC 1.-.-.-) > Acting on paired donors, with incorporation or reduction of molecular oxygen. The oxygen incorporated need not be derived from O2 (EC 1.14.-.-) > With reduced flavin or flavoprotein as one donor, and incorporation of one atom of oxygen (EC 1.14.14.-)
Comments:
- This microsomal cytochrome-P450 (heme-thiolate) enzyme from the plant Taxus cuspidata is involved in the biosynthesis of the diterpenoid antineoplastic drug taxol (paclitaxel).
- Formerly EC 1.14.13.76.
